Organism: Mus musculus
Source: miRTarBase
Content: experimentally tested microRNA to target interactions; genes are those of the organism named

Weak evidence from HITS-CLIP, PMID 21258322 (3):
Crispld2, Ifnar1, Prrx1

Weak evidence from HITS-CLIP, PMID 23597149 (1):
- Tmem239 (transmembrane 239)

Weak evidence from HITS-CLIP, PMID 25083871 (3):
Acsm2 Larp4 Tbl1xr1

microRNA: mmu-miR-695
